# Interferon regulatory factors
Organism: Homo sapiens
Source: HGNC, mainclass

Members (9):
- IRF1, IRF2, IRF3, IRF4, IRF5, IRF6, IRF7, IRF8, IRF9